Organism: Homo sapiens
Source: CollecTRI2
Regulator class: candidate transcription cofactor
Content: signed links from curated resources and from text mining of abstracts (ExTRI2); counts in brackets are statements of an increase or a decrease

Activated targets (9):
- PDCD1 (programmed cell death 1): ExTRI2; PMID 3991075
- FGFR2 (fibroblast growth factor receptor 2): ExTRI2; PMID 21996728
- EPHA1 (EPH receptor A1): ExTRI2; PMID 17686994
- HNF4A (hepatocyte nuclear factor 4 alpha): ExTRI2; PMID 24166495
- EPHB2 (EPH receptor B2): ExTRI2; PMID 17686994
- IGF2 (insulin like growth factor 2): ExTRI2; PMID 17018603, 16247461
- SS18 (SS18 subunit of BAF chromatin remodeling complex): ExTRI2; PMID 37735617
- CD274 (CD274 molecule): ExTRI2; PMID 3991075
- CTNNB1 (catenin beta 1): ExTRI2 (2 up, 0 down); PMID 16462762, 24166495, 23921231

Repressed targets (9):
- BCL2 (BCL2 apoptosis regulator): ExTRI2 (1 up, 1 down); PMID 22797074, 35930922
- BCL2A1 (BCL2 related protein A1): ExTRI2; PMID 22797074
- CDCA7 (cell division cycle associated 7): ExTRI2; PMID 35930922
- CDH1 (cadherin 1): ExTRI2 (1 up, 4 down); PMID 16849535, 22344619, 24228088
- CDK1 (cyclin dependent kinase 1): ExTRI2; PMID 35930922
- EGR1 (early growth response 1): ExTRI2 (0 up, 2 down); PMID 18519690
- ESR1 (estrogen receptor 1): ExTRI2; PMID 22344619
- MCL1 (MCL1 apoptosis regulator, BCL2 family member): ExTRI2; PMID 22797074
- VIM (vimentin): ExTRI2; PMID 35930922

Targets with no sign in the literature, given a positive sign by the database's default rules (4):
- PRC1 (protein regulator of cytokinesis 1): ExTRI2; PMID 31681608
- SYT1 (synaptotagmin 1): ExTRI2; PMID 11368913
- MMP2 (matrix metallopeptidase 2): TRRUST; PMID 15781633
- CD44 (CD44 molecule (IN blood group)): ExTRI2; PMID 17018603

Regulator: SSX2 (SSX family member 2)
